Hmox1 (MGI:MGI:96163)
Organism: Mus musculus
Type: Gene Ontology causal activity model

Annotated activities:
- Hmox1 acts causally upstream of or within negative regulation of macroautophagy (occurs in epithelial cell of proximal tubule) [mutant phenotype: PMID 20705711]
- Hmox1 acts causally upstream of or within heme metabolic process [direct assay: PMID 16183037]
- Hmox1 acts causally upstream of or within cellular response to cisplatin (occurs in epithelial cell of proximal tubule) [mutant phenotype: PMID 20705711]
- Hmox1 acts causally upstream of or within positive regulation of apoptotic process (part of cellular response to cisplatin; occurs in epithelial cell of proximal tubule) [mutant phenotype: PMID 20705711]
- Hmox1 acts causally upstream of or within cellular response to arsenic-containing substance [direct assay: PMID 12220541]
- Hmox1 acts causally upstream of or within cellular response to cadmium ion [direct assay: PMID 16183037]
- Hmox1 acts causally upstream of or within positive regulation of macroautophagy (part of cellular response to cisplatin; occurs in epithelial cell of proximal tubule) [mutant phenotype: PMID 20705711]